Olfr607 (MGI:MGI:3030441)
GO-CAM causal activity model. Organism: Mus musculus.

Annotated activities:
- Or52d13 acts causally upstream of or within G protein-coupled receptor signaling pathway [sequence alignment: PMID 14611657]
- Or52d13 acts causally upstream of or within sensory perception of smell [sequence alignment: PMID 14611657]
- Or52d13 has olfactory receptor activity [sequence alignment: PMID 14611657]
Other statements:
- Or52d13 (located in membrane) [sequence alignment: PMID 14611657]